Aflatoxin M1 (cpd16553) in ModelSEED biochemistry

formula C17H12O7, charge 0, mass 328.0; SMILES COc1cc2c(c3oc(=O)c4c(c13)CCC4=O)[C@]1(O)C=CO[C@@H]1O2; InChIKey MJBWDEQAUQTVKK-IAGOWNOFSA-N

KEGG C16756

Formed in:
- NADPH + O2 + H+ + Aflatoxin B1 => H2O + NADP + Aflatoxin M1 (rxn16242, EC 1.14.14.1)
Consumed in:
- NADPH + O2 + H+ + Aflatoxin M1 => H2O + NADP + Aflatoxin-M1-8,9-epoxide (rxn16243, EC 1.14.14.1)